SEMA3F-dependent pathways
Semaphorin 3F inhibits breast cancer metastasis by regulating the Akt-mTOR and TGFβ signaling pathways via neuropilin-2. Hironao Nakayama, et al. Sci Rep. 2025;15(NA). PMC11876635, F7

Schematic of SEMA3F-dependent pathways. SEMA3F inactivates Akt and mTOR downstream signaling molecules, including S6K, via NRP2 in breast cancer cells. SEMA3F also inhibits TGFβ-induced phosphorylation of Smad2, thereby inhibiting breast cancer cell invasion and EMT. Our findings suggest that SEMA3F acts as a dual inhibitor of the Akt-mTOR and TGFβ signaling pathways, indicating its potential for the inhibition of breast cancer metastasis

Candidate Homo sapiens genes, from OCR of the figure and alias matching: NRP2, SEMA3F, MTOR
